ModelSEED biochemistry: compounds

Dicloxacillin (cpd04282): formula C19H16Cl2N3O5S, charge -1, mass 468.0; SMILES Cc1onc(-c2c(Cl)cccc2Cl)c1C(=O)N[C@@H]1C(=O)N2[C@@H](C(=O)[O-])C(C)(C)S[C@@H]12; InChIKey YFAGHNZHGGCZAX-KEYYUXOJSA-M; synonyms Dicloxacilin; Dicloxacycline; Maclicine; dicloxacilin; dicloxacycline; maclicine; KEGG C06950; MetaCyc CPD-9226
Dicyclomine (cpd04283): formula C19H36NO2, charge 1, mass 310.0; SMILES CC[NH+](CC)CCOC(=O)C1(C2CCCCC2)CCCCC1; InChIKey CURUTKGFNZGFSE-UHFFFAOYSA-O; synonyms Dicycloverin; KEGG C06951
Didanosine (cpd04284): formula C10H12N4O3, charge 0, mass 236.0; SMILES O=c1[nH]cnc2c1ncn2[C@H]1CC[C@@H](CO)O1; InChIKey BXZVVICBKDXVGW-NKWVEPMBSA-N; KEGG C06953
Amfepramone (cpd04285): formula C13H20NO, charge 1, mass 206.0; SMILES CC[NH+](CC)C(C)C(=O)c1ccccc1; InChIKey XXEPPPIWZFICOJ-UHFFFAOYSA-O; synonyms Diethylpropion; KEGG C06954
Digoxin (cpd04287): formula C41H64O14, charge 0, mass 780.0; SMILES C[C@H]1O[C@@H](O[C@H]2[C@@H](O)C[C@H](O[C@H]3[C@@H](O)C[C@H](O[C@H]4CC[C@@]5(C)[C@H](CC[C@@H]6[C@@H]5C[C@@H](O)[C@]5(C)[C@@H](C7=CC(=O)OC7)CC[C@]65O)C4)O[C@@H]3C)O[C@@H]2C)C[C@H](O)[C@@H]1O; InChIKey LTMHDMANZUZIPE-PUGKRICDSA-N; KEGG C06956; MetaCyc CPD-22580; reaction: O2 + Digitoxin + Reduced flavin <=> H2O + H+ + Digoxin + Flavin (rxn57480)
Dihydrotachysterol (cpd04288): formula C28H46O, charge 0, mass 398.0; SMILES CC(C)[C@@H](C)/C=C/[C@@H](C)C1CCC2/C(=C/C=C3\C[C@@H](O)CC[C@@H]3C)CCC[C@@]21C; InChIKey ILYCWAKSDCYMBB-PBDFLTHWSA-N; KEGG C06957
Diltiazem (cpd04289): formula C22H27N2O4S, charge 1, mass 415.0; SMILES COc1ccc([C@@H]2Sc3ccccc3N(CC[NH+](C)C)C(=O)[C@@H]2OC(C)=O)cc1; InChIKey HSUGRBWQSSZJOP-RTWAWAEBSA-O; KEGG C06958
Diphenidol (cpd04290): formula C21H28NO, charge 1, mass 309.0; SMILES OC(CCC[NH+]1CCCCC1)(c1ccccc1)c1ccccc1; InChIKey OGAKLTJNUQRZJU-UHFFFAOYSA-O; KEGG C06961
Dipivefrin (cpd04291): formula C19H30NO5, charge 1, mass 352.0; SMILES C[NH2+]CC(O)c1ccc(OC(=O)C(C)(C)C)c(OC(=O)C(C)(C)C)c1; InChIKey OCUJLLGVOUDECM-UHFFFAOYSA-O; synonyms Dipivefrine; KEGG C06963
Disopyramide (cpd04292): formula C21H30N3O, charge 1, mass 340.0; SMILES CC(C)[NH+](CCC(C(N)=O)(c1ccccc1)c1ccccn1)C(C)C; InChIKey UVTNFZQICZKOEM-UHFFFAOYSA-O; KEGG C06965
Dobutamine (cpd04293): formula C18H24NO3, charge 1, mass 302.0; SMILES CC(CCc1ccc(O)cc1)[NH2+]CCc1ccc(O)c(O)c1; InChIKey JRWZLRBJNMZMFE-UHFFFAOYSA-O; KEGG C06967
Dorzolamide (cpd04294): formula C10H17N2O4S3, charge 1, mass 325.0; SMILES CC[NH2+][C@H]1C[C@H](C)S(=O)(=O)c2sc(S(N)(=O)=O)cc21; InChIKey IAVUPMFITXYVAF-XPUUQOCRSA-O; KEGG C06969
Doxazosin (cpd04295): formula C23H26N5O5, charge 1, mass 452.0; SMILES COc1cc2nc(N3CCN(C(=O)C4COc5ccccc5O4)CC3)[nH+]c(N)c2cc1OC; InChIKey RUZYUOTYCVRMRZ-UHFFFAOYSA-O; KEGG C06970
Doxepin (cpd04296): formula C19H22NO, charge 1, mass 280.0; SMILES C[NH+](C)CC/C=C1\c2ccccc2COc2ccccc21; InChIKey ODQWQRRAPPTVAG-GZTJUZNOSA-O; KEGG C06971
Dronabinol (cpd04297): formula C21H30O2, charge 0, mass 314.0; SMILES CCCCCc1cc(O)c2c(c1)OC(C)(C)[C@@H]1CCC(C)=C[C@@H]21; InChIKey CYQFCXCEBYINGO-IAGOWNOFSA-N; synonyms (-)-delta9-trans-Tetrahydrocannabinol; (6aR,10aR)-6,6,9-trimethyl-3-pentyl-6a,7,8,10a-tetrahydro-6H-benzo[c]chromen-1-ol; 1-trans-delta-9-Tetrahydrocannabinol; 3-Pentyl-6,6,9-trimethyl-6a,7,8,10a-tetrahydro-6H-dibenzo(b,d)pyran-1-ol; 6,6,9-Trimethyl-3-pentyl-6a,7,8,10a-tetrahydro-6H-benzo[c]chromen-1-ol; Delta(1)-tetrahydrocannabinol; Delta(9)-THC; Delta(9)-tetrahydrocannabinol; KEGG C06972; MetaCyc CPD-7172; ChEBI 66964; reaction: H+ + 1-hydroxy-6,6,9-trimethyl-3-pentyl-6a,7,8,10a-tetrahydro-6H-benzo[c]chromene-2-carboxylic acid => CO2 + Dronabinol (rxn24482)
Doxycycline (cpd04298): formula C22H24N2O8, charge 0, mass 443.0; SMILES C[C@H]1c2cccc(O)c2C(=O)C2=C(O)[C@]3(O)C(=O)C(C(N)=O)=C([O-])[C@@H]([NH+](C)C)[C@@H]3[C@@H](O)[C@@H]21; InChIKey JBIWCJUYHHGXTC-AKNGSSGZSA-N; KEGG C06973
Echothiophate (cpd04299): formula C9H23NO3PS, charge 1, mass 256.0; SMILES CCOP(=O)(OCC)SCC[N+](C)(C)C; InChIKey BJOLKYGKSZKIGU-UHFFFAOYSA-N; KEGG C06975
Edrophonium (cpd04300): formula C10H16NO, charge 1, mass 166.0; SMILES CC[N+](C)(C)c1cccc(O)c1; InChIKey VWLHWLSRQJQWRG-UHFFFAOYSA-O; KEGG C06976
Enalapril (cpd04301): formula C20H27N2O5, charge -1, mass 375.0; SMILES CCOC(=O)[C@@H](CCc1ccccc1)N[C@@H](C)C(=O)N1CCC[C@H]1C(=O)[O-]; InChIKey GBXSMTUPTTWBMN-UAGQMJEPSA-M; synonyms Bonuten; Enalaprila; Enalaprilum; Kinfil; Renitek; KEGG C06977; MetaCyc CPD0-2065
Encainide (cpd04302): formula C22H29N2O2, charge 1, mass 352.0; SMILES COc1ccc(C(=O)Nc2ccccc2CCC2CCCC[NH+]2C)cc1; InChIKey PJWPNDMDCLXCOM-UHFFFAOYSA-O; KEGG C06978
Enoxacin (cpd04303): formula C15H17FN4O3, charge 0, mass 319.0; SMILES CCn1cc(C(=O)[O-])c(=O)c2cc(F)c(N3CC[NH2+]CC3)nc21; InChIKey IDYZIJYBMGIQMJ-UHFFFAOYSA-N; KEGG C06979; MetaCyc CPD-21016
Esmolol (cpd04304): formula C16H26NO4, charge 1, mass 296.0; SMILES COC(=O)CCc1ccc(OCC(O)C[NH2+]C(C)C)cc1; InChIKey AQNDDEOPVVGCPG-UHFFFAOYSA-O; KEGG C06980
Ethambutol (cpd04305): formula C10H25N2O2, charge 1, mass 205.0; SMILES CC[C@@H](CO)NCC[NH2+][C@@H](CC)CO; InChIKey AEUTYOVWOVBAKS-UWVGGRQHSA-O; synonyms (2S,2'S)-2,2'-(ethane-1,2-diyldiimino)dibutan-1-ol; EMB; ethambutolum; KEGG C06984; MetaCyc CPD-23318
Fenfluramine (cpd04310): formula C12H17F3N, charge 1, mass 232.0; SMILES CC[NH2+]C(C)Cc1cccc(C(F)(F)F)c1; InChIKey DBGIVFWFUFKIQN-UHFFFAOYSA-O; KEGG C06996
Fenoprofen (cpd04311): formula C15H13O3, charge -1, mass 241.0; SMILES CC(C(=O)[O-])c1cccc(Oc2ccccc2)c1; InChIKey RDJGLLICXDHJDY-UHFFFAOYSA-M; synonyms (+-)-2-(3-phenoxyphenyl)propionic acid; (+-)-m-phenoxyhydratropic acid; 2-(3-phenoxyphenyl)propanoic acid; 2-(3-phenoxyphenyl)propionic acid; 2-(m-phenoxyphenyl)propionic acid; alpha-(m-phenoxyphenyl)propionic acid; alpha-methyl-3-phenoxybenzeneacetic acid; fenoprofene; KEGG C06997; MetaCyc CPD-25174
Fexofenadine (cpd04312): formula C32H39NO4, charge 0, mass 500.0; SMILES CC(C)(C(=O)[O-])c1ccc(C(O)CCC[NH+]2CCC(C(O)(c3ccccc3)c3ccccc3)CC2)cc1; InChIKey RWTNPBWLLIMQHL-UHFFFAOYSA-N; synonyms 4-(1-Hydroxy-4-(4-(hydroxydiphenylmethyl)-1-piperidinyl)butyl)- alpha,alpha-dimethylbenzeneacetic acid; 4-(1-Hydroxy-4-(4-(hydroxydiphenylmethyl)-1-piperidinyl)butyl)-alpha,alpha-dimethylbenzeneacetic acid; KEGG C06999
Flecainide (cpd04313): formula C17H21F6N2O3, charge 1, mass 414.0; SMILES O=C(NCC1CCCC[NH2+]1)c1cc(OCC(F)(F)F)ccc1OCC(F)(F)F; InChIKey DJBNUMBKLMJRSA-UHFFFAOYSA-O; KEGG C07001
Fludrocortisone (cpd04314): formula C21H29FO5, charge 0, mass 380.0; SMILES C[C@]12CCC(=O)C=C1CC[C@H]1[C@@H]3CC[C@](O)(C(=O)CO)[C@@]3(C)C[C@H](O)[C@@]12F; InChIKey AAXVEMMRQDVLJB-BULBTXNYSA-N; KEGG C07004
Flunisolide (cpd04315): formula C24H31FO6, charge 0, mass 434.0; SMILES CC1(C)O[C@@H]2C[C@H]3[C@@H]4C[C@H](F)C5=CC(=O)C=C[C@]5(C)[C@H]4[C@@H](O)C[C@]3(C)[C@]2(C(=O)CO)O1; InChIKey XSFJVAJPIHIPKU-XWCQMRHXSA-N; synonyms Flunisolide anhydrous; KEGG C07005
Fluocinolone (cpd04316): formula C21H26F2O6, charge 0, mass 412.0; SMILES C[C@]12C=CC(=O)C=C1[C@@H](F)C[C@H]1[C@@H]3C[C@@H](O)[C@](O)(C(=O)CO)[C@@]3(C)C[C@H](O)[C@@]12F; InChIKey UUOUOERPONYGOS-CLCRDYEYSA-N; KEGG C07006
Fluphenazine (cpd04317): formula C22H27F3N3OS, charge 1, mass 437.0; SMILES OCCN1CC[NH+](CCCN2c3ccccc3Sc3ccc(C(F)(F)F)cc32)CC1; InChIKey PLDUPXSUYLZYBN-UHFFFAOYSA-O; KEGG C07010
Fluvastatin (cpd04318): formula C24H25FNO4, charge -1, mass 410.0; SMILES CC(C)n1c(/C=C/[C@H](O)C[C@H](O)CC(=O)[O-])c(-c2ccc(F)cc2)c2ccccc21; InChIKey FJLGEFLZQAZZCD-JUFISIKESA-M; KEGG C07014
Fosinopril (cpd04319): formula C30H45NO7P, charge -1, mass 562.0; SMILES CCC(=O)O[C@@H](OP(=O)(CCCCc1ccccc1)CC(=O)N1C[C@H](C2CCCCC2)C[C@H]1C(=O)[O-])C(C)C; InChIKey BIDNLKIUORFRQP-AJTMIRJTSA-M; KEGG C07016
Glyburide (cpd04320): formula C23H27ClN3O5S, charge -1, mass 492.0; SMILES COc1ccc(Cl)cc1C(=O)NCCc1ccc(S(=O)(=O)[N-]C(=O)NC2CCCCC2)cc1; InChIKey LGAKZQBLEAFCQV-UHFFFAOYSA-M; synonyms Glibenclamide; KEGG C07022
Granisetron (cpd04321): formula C18H25N4O, charge 1, mass 312.0; SMILES Cn1nc(C(=O)NC2C[C@H]3CCC[C@@H](C2)[NH+]3C)c2ccccc21; InChIKey MFWNKCLOYSRHCJ-AGUYFDCRSA-O; KEGG C07023
Guanabenz (cpd04331): formula C8H9Cl2N4, charge 1, mass 231.0; SMILES NC(=[NH2+])N/N=C/c1c(Cl)cccc1Cl; InChIKey WDZVGELJXXEGPV-YIXHJXPBSA-O; KEGG C07034
Guanadrel (cpd04332): formula C10H20N3O2, charge 1, mass 214.0; SMILES NC(=[NH2+])NCC1COC2(CCCCC2)O1; InChIKey HPBNRIOWIXYZFK-UHFFFAOYSA-O; KEGG C07035
Guanethidine (cpd04333): formula C10H24N4, charge 2, mass 199.0; SMILES NC(=[NH2+])NCC[NH+]1CCCCCCC1; InChIKey ACGDKVXYNVEAGU-UHFFFAOYSA-P; KEGG C07036
Guanfacine (cpd04334): formula C9H10Cl2N3O, charge 1, mass 245.0; SMILES NC(=[NH2+])NC(=O)Cc1c(Cl)cccc1Cl; InChIKey INJOMKTZOLKMBF-UHFFFAOYSA-O; KEGG C07037
Hydralazine (cpd04335): formula C8H8N4, charge 0, mass 160.0; SMILES NNc1nncc2ccccc12; InChIKey RPTUSVTUFVMDQK-UHFFFAOYSA-N; KEGG C07040
Hydromorphone (cpd04336): formula C17H20NO3, charge 1, mass 285.0; SMILES C[NH+]1CC[C@]23c4c5ccc(O)c4O[C@H]2C(=O)CC[C@H]3[C@H]1C5; InChIKey WVLOADHCBXTIJK-YNHQPCIGSA-O; KEGG C07042
Hydroxychloroquine (cpd04337): formula C18H28ClN3O, charge 2, mass 337.0; SMILES CC[NH+](CCO)CCCC(C)Nc1cc[nH+]c2cc(Cl)ccc12; InChIKey XXSMGPRMXLTPCZ-UHFFFAOYSA-P; synonyms 2-[{4-[(7-chloroquinolin-4-yl)amino]pentyl}(ethyl)amino]ethanol; 7-chloro-4-[5-(N-ethyl-N-2-hydroxyethylamino)-2-pentyl]aminoquinoline; Plaquenil; Polirreumin; oxichloroquine; KEGG C07043; MetaCyc CPD-23332
Hydroxyzine (cpd04339): formula C21H28ClN2O2, charge 1, mass 374.0; SMILES OCCOCC[NH+]1CCN(C(c2ccccc2)c2ccc(Cl)cc2)CC1; InChIKey ZQDWXGKKHFNSQK-UHFFFAOYSA-O; KEGG C07045
Imipramine (cpd04340): formula C19H25N2, charge 1, mass 281.0; SMILES C[NH+](C)CCCN1c2ccccc2CCc2ccccc21; InChIKey BCGWQEUPMDMJNV-UHFFFAOYSA-O; synonyms Antideprin; Berkomine; Dimipressin; Imidobenzyle; Intalpram; Melipramin; Melipramine; Nelipramin; KEGG C07049; MetaCyc CPD-11438
Indinavir (cpd04341): formula C36H47N5O4, charge 0, mass 613.0; SMILES CC(C)(C)NC(=O)[C@@H]1CN(Cc2cccnc2)CCN1C[C@@H](O)C[C@@H](Cc1ccccc1)C(=O)N[C@H]1c2ccccc2C[C@H]1O; InChIKey CBVCZFGXHXORBI-PXQQMZJSSA-N; KEGG C07051
Ipratropium (cpd04342): formula C20H30NO3, charge 1, mass 332.0; SMILES CC(C)[N@@+]1(C)[C@@H]2CC[C@H]1C[C@@H](OC(=O)C(CO)c1ccccc1)C2; InChIKey OEXHQOGQTVQTAT-JRNQLAHRSA-N; KEGG C07052
Isoetharine (cpd04343): formula C13H22NO3, charge 1, mass 240.0; SMILES CCC([NH2+]C(C)C)C(O)c1ccc(O)c(O)c1; InChIKey HUYWAWARQUIQLE-UHFFFAOYSA-O; KEGG C07053
Isopropamide (cpd04345): formula C23H33N2O, charge 1, mass 353.0; SMILES CC(C)[N+](C)(CCC(C(N)=O)(c1ccccc1)c1ccccc1)C(C)C; InChIKey JTPUMZTWMWIVPA-UHFFFAOYSA-O; KEGG C07055
isoprenaline (cpd04346): formula C11H18NO3, charge 1, mass 212.0; SMILES CC(C)[NH2+]CC(O)c1ccc(O)c(O)c1; InChIKey JWZZKOKVBUJMES-UHFFFAOYSA-O; synonyms Isoproterenol; KEGG C07056
Ketorolac (cpd04347): formula C15H12NO3, charge -1, mass 254.0; SMILES O=C(c1ccccc1)c1ccc2n1CCC2C(=O)[O-]; InChIKey OZWKMVRBQXNZKK-UHFFFAOYSA-M; synonyms (+-)-5-benzoyl-2,3-dihydro-1H-pyrrolizine-1-carboxylic acid; (+-)-ketorolac; ketorolaco; ketorolacum; rac-5-benzoyl-2,3-dihydro-1H-pyrrolizine-1-carboxylic acid; rac-ketorolac; KEGG C07062; MetaCyc CPD-25083
Labetalol (cpd04348): formula C19H25N2O3, charge 1, mass 329.0; SMILES CC(CCc1ccccc1)[NH2+]CC(O)c1ccc(O)c(C(N)=O)c1; InChIKey SGUAFYQXFOLMHL-UHFFFAOYSA-O; KEGG C07063
3TC (cpd04350): formula C8H11N3O3S, charge 0, mass 229.0; SMILES Nc1ccn([C@@H]2CS[C@H](CO)O2)c(=O)n1; InChIKey JTEGQNOMFQHVDC-NKWVEPMBSA-N; synonyms 2',3'-Dideoxy-3'-thiacytidine; Lamivudine; KEGG C07065
Levallorphan (cpd04351): formula C19H26NO, charge 1, mass 283.0; SMILES C=CC[NH+]1CC[C@]23CCCCC2[C@H]1Cc1ccc(O)cc13; InChIKey OZYUPQUCAUTOBP-VOBHOPKGSA-O; KEGG C07069; MetaCyc CPD0-1413
Levamisole (cpd04352): formula C11H13N2S, charge 1, mass 204.0; SMILES c1ccc([C@H]2CN3CCSC3=[NH+]2)cc1; InChIKey HLFSDGLLUJUHTE-SNVBAGLBSA-O; KEGG C07070
Lindane (cpd04355): formula C6H6Cl6, charge 0, mass 288.0
Lomefloxacin (cpd04356): formula C17H19F2N3O3, charge 0, mass 350.0; SMILES CCn1cc(C(=O)[O-])c(=O)c2cc(F)c(N3CC[NH2+]C(C)C3)c(F)c21; InChIKey ZEKZLJVOYLTDKK-UHFFFAOYSA-N; KEGG C07078